Ortholog: phosphatidate phosphatase LPIN
KEGG ortholog K15728
Symbol: LPIN
EC: 3.1.3.4

Reactions catalysed:
- Phosphatidate + H2O <=> 1,2-Diacyl-sn-glycerol + Orthophosphate (R02239)

Pathways:
- Glycerolipid metabolism (map00561)
- Glycerophospholipid metabolism (map00564)
- Metabolic pathways (map01100)
- Biosynthesis of secondary metabolites (map01110)
- mTOR signaling pathway (map04150)
- Alcoholic liver disease (map04936)

Modules:
- Triacylglycerol biosynthesis (M00089)

Diseases:
- Chronic recurrent multifocal osteomyelitis (H01117)
- Acute recurrent myoglobinuria (H01290)

Functional classification:
- KEGG Orthology (KO) > Brite Hierarchies > Protein families: metabolism > Protein phosphatases and associated proteins
- Enzymes > 3. Hydrolases > 3.1  Acting on ester bonds > 3.1.3  Phosphoric-monoester hydrolases > 3.1.3.4  phosphatidate phosphatase
- Protein phosphatases and associated proteins > HAD phosphatases > Other HAD phosphatases

Genes in model organisms:
- Homo sapiens (human): LPIN1, LPIN3, LPIN2
- Mus musculus (house mouse): Lpin1, Lpin2, Lpin3
- Drosophila melanogaster (fruit fly): Lpin
- Caenorhabditis elegans (nematode): lpin-1
- Saccharomyces cerevisiae (budding yeast): PAH1
- Arabidopsis thaliana (thale cress): PAH1, PAH2
- Rattus norvegicus (rat): Lpin1, Lpin2, Lpin3
- Danio rerio (zebrafish): lpin2, lpin1b, zgc:123305, lpin1a
- Schizosaccharomyces pombe (fission yeast): ned1
- Oryza sativa japonica (Japanese rice): 4339026, 4350917

Cross-references:
- GO: 0008195

References:
- Donkor J et al. Three mammalian lipins act as phosphatidate phosphatases with distinct tissue expression patterns. J Biol Chem 282:3450-7 (2007) doi:10.1074/jbc.M610745200
- Santos-Rosa H et al. The yeast lipin Smp2 couples phospholipid biosynthesis to nuclear membrane growth. EMBO J 24:1931-41 (2005) doi:10.1038/sj.emboj.7600672
- Huffman TA et al. Insulin-stimulated phosphorylation of lipin mediated by the mammalian target of rapamycin. Proc Natl Acad Sci U S A 99:1047-52 (2002) doi:10.1073/pnas.022634399
